Organism: Staphylococcus epidermidis (strain ATCC 35984 / DSM 28319 / BCRC 17069 / CCUG 31568 / BM 3577 / RP62A)

Sub-pathway: D-alanine from L-alanine
Step 1 of 1: Alanine racemase, gene alr (SERP1683), UniProt Q5HME5, EC 5.1.1.1
  L-alanine = D-alanine [RHEA:20249]
  Cofactors: pyridoxal 5'-phosphate
  Function: Catalyzes the interconversion of L-alanine and D-alanine. May also act on other amino acids.
  Evidence for the pathway: by sequence model

Pathway: D-alanine biosynthesis (amino-acid biosynthesis) in Staphylococcus epidermidis (strain ATCC 35984 / DSM 28319 / BCRC 17069 / CCUG 31568 / BM 3577 / RP62A).
